diacylglyceryl-N,N,N-trimethylhomoserine (18:1(9Z)/18:3(5Z,9Z,12Z)) (cpd30270) in ModelSEED biochemistry

Formed in:
- 2 NADH + O2 + 2 H+ + diacylglyceryl-N,N,N-trimethylhomoserine (18:1(9Z)/18:2(9Z,12Z)) <=> 2 H2O + 2 NAD + diacylglyceryl-N,N,N-trimethylhomoserine (18:1(9Z)/18:3(5Z,9Z,12Z)) (rxn34934)
Consumed in:
- 2 NADH + O2 + 2 H+ + diacylglyceryl-N,N,N-trimethylhomoserine (18:1(9Z)/18:3(5Z,9Z,12Z)) <=> 2 H2O + 2 NAD + diacylglyceryl-N,N,N-trimethylhomoserine (18:1(9Z)/18:4(5Z,9Z,12Z,15Z)) (rxn34941)
- 2 NADH + O2 + 2 H+ + diacylglyceryl-N,N,N-trimethylhomoserine (18:1(9Z)/18:3(5Z,9Z,12Z)) <=> 2 H2O + 2 NAD + diacylglyceryl-N,N,N-trimethylhomoserine (18:2(9Z,12Z)/18:3(5Z,9Z,12Z)) (rxn34946)